Text mining of the figure suggests these Homo sapiens genes: EPCAM, MTOR, SOX2

Caption: . Schematic diagram of the proposed mechanism by which matrix stiffness drives integrin β1/Akt/mTOR/SOX2 signaling pathway to regulate the stemness characteristics of HCC.
Paper: Matrix stiffness-mediated effects on stemness characteristics occurring in HCC cells. Yang You, et al. Oncotarget. 2016 May 31;7(22):32221-32231. PMC5078009, F4
Pathway figure: Matrix stiffness-mediated effects on stemness characteristics occurring in HCC cells
